A human disease entry

## Genes
- RPS14 (ribosomal protein S14)

## Pathways
- Ribosome (hsa03010)

## Drugs
- Lenalidomide (chromosome 5q deletion)

This disease is 5q- syndrome.
KEGG disease H01484
Category: Hematologic disease

5q- syndrome is a subtype of myelodysplastic syndrome (MDS) characterized by bone marrow erythroid hyperplasia, atypical megakaryocytes, thrombocythemia, refractory anemia, and low risk of progression to acute myeloid leukemia (AML) compared with other types of MDS. The WHO has proposed diagnostic criteria for the 5q- syndrome, defining the syndrome as representing de novo MDS, with a 5q interstitial deletion between bands 31 and 33 as the sole cytogenetic abnormality, macrocytic anemia, less than 5% blasts in the peripheral blood, and a normal or increased platelet count. The 5q- syndrome is also unique because it shows a remarkable response to treatment with the lenalidomide. It has been suggested that the 5q- syndrome is caused by haploinsufficiency of the ribosomal protein S14 (RPS14) gene which maps to the commonly deleted region.

## Parent group
- Myelodysplastic syndrome

## Classification
- Human diseases in ICD-11 classification > 02 Neoplasms > Neoplasms of haematopoietic or lymphoid tissues > Myelodysplastic syndromes > 2A36  Myelodysplastic syndrome with isolated del(5q)

## Cross-references
- ICD-11: 2A36
- MeSH: C535323
- OMIM: 153550

## References
- Gaballa MR and Besa EC. Myelodysplastic syndromes with 5q deletion: pathophysiology and role of lenalidomide. Ann Hematol 93:723-33 (2014) doi:10.1007/s00277-014-2022-3
- Ebert BL et al. Identification of RPS14 as a 5q- syndrome gene by RNA interference screen. Nature 451:335-9 (2008) doi:10.1038/nature06494
- Nimer SD. Clinical management of myelodysplastic syndromes with interstitial deletion of chromosome 5q. J Clin Oncol 24:2576-82 (2006) doi:10.1200/JCO.2005.03.6715
- Kronke J et al. Lenalidomide induces ubiquitination and degradation of CK1alpha in del(5q) MDS. Nature 523:183-8 (2015) doi:10.1038/nature14610
